Ortholog: piezo-type mechanosensitive ion channel component 1/2
KEGG ortholog K22128
Symbol: PIEZO1_2, FAM38

Diseases
- Hereditary stomatocytosis (H00232)
- Lymphatic malformation (H00535)
- Distal arthrogryposis (H00811)
- Dehydrated hereditary stomatocytosis (H01978)
- Familial pseudohyperkalemia (H02001)
- Marden-Walker syndrome (H03031)

Functional classification
- KEGG Orthology (KO) > Brite Hierarchies > Protein families: genetic information processing > Membrane trafficking
- KEGG Orthology (KO) > Brite Hierarchies > Protein families: signaling and cellular processes > Ion channels
- Membrane trafficking > Endoplasmic reticulum (ER) - Golgi transport > Others > Others
- Ion channels > Other channels > Mechanosensitive channel (Piezo)

Genes in model organisms
- Homo sapiens (human): PIEZO2, PIEZO1
- Mus musculus (house mouse): Piezo1, Piezo2
- Drosophila melanogaster (fruit fly): Piezo, Pzl
- Caenorhabditis elegans (nematode): pezo-1
- Arabidopsis thaliana (thale cress): AT2G48060
- Rattus norvegicus (rat): Piezo2, Piezo1
- Danio rerio (zebrafish): piezo2a, piezo2b, piezo1, si:dkey-11f4.7
- Oryza sativa japonica (Japanese rice): 9271287

Cross-references
- GO: 0008381
- TC: 1.A.75.1

References
- Satoh K et al. A novel membrane protein, encoded by the gene covering KIAA0233, is transcriptionally induced in senile plaque-associated astrocytes. Brain Res 1108:19-27 (2006) doi:10.1016/j.brainres.2006.06.050
- Volkers L et al. Piezo channels: from structure to function. Pflugers Arch 467:95-9 (2015) doi:10.1007/s00424-014-1578-z
